# CSTB
Organism: Homo sapiens
Identifier: P04080
Protein name: Cystatin-B

Regulation collected from pathway and interaction resources:
1. HIF1A (Hypoxia-inducible factor 1-alpha) regulates transcription of CSTB [HTRIdb; PMID 19828020]
2. MYC (Myc proto-oncogene protein) induces transcription of CSTB [DoRothEA-A, HTRI, HTRIdb, RegNetwork, TRED, DoRothEA confidence A; PMID 12695333]
3. Binding partners, no direction known: CFTR [HINT, SPIKE; PMID 17110338, 29924966, 17145710]; CTSB [HINT, HPRD; PMID 11514663, 14503883]; CTSH [HINT, HPRD; PMID 11514663, 33961781]

Intercellular roles and location: ecm, extracellular, intracellular
NetPath pathways: Epidermal growth factor receptor (EGFR)